Transcription factor: PTGS2 (prostaglandin-endoperoxide synthase 2)
Species: Homo sapiens
Database: OmniPath curated transcription factor targets

Targets, with the resources that list them (1):
- MAPK7 (mitogen-activated protein kinase 7): KEGG
